HMGB1 and Fas/FasL signal pathway in uveitis
HMBG1 as a Driver of Inflammatory and Immune Processes in the Pathogenesis of Ocular Diseases. Yi Liu, et al. J Ophthalmol. 2018;2018:5195290. PMC6220384, F2

HMGB1 signals by binding to RAGE to activate T-cell cytokine release and Fas/FasL signal pathway in uveitis. In uveoretinitis, HMGB1 binds RAGE and activates NF-κB, promoting the release of TNF-α, IL-6, ICAM-1, and VCAM-1. HMGB1 also can activate Fas/FasL-mediated signaling. In Behcet's disease, expression of proinflammatory cytokines such as TNF-α, IL-6, and IFN-γ in neutrophils is enhanced by extracellular HMGB1, which acts via the NF-κB pathway.

Automatic matches of the figure's words to Homo sapiens gene names (unchecked): HMGB1, FAS, ICAM1, VCAM1
Automatic matches of the figure's words to Mus musculus gene names (unchecked): Hmgb1, Fas, Fasl
